thymine degradation

3 reactions in ModelSEED biochemistry, ordered through shared intermediates.

1. 5,6-Dihydrothymine:NADP+ oxidoreductase (rxn01028): NADP + Dihydrothymine <=> NADPH + H+ + Thymine. EC 1.3.1.2
2. 5,6-Dihydrothymine amidohydrolase (rxn02190): H2O + Dihydrothymine <=> H+ + 3-Ureidoisobutyrate. EC 3.5.2.2; dG'0 -3.9 +/- 0.7 kcal/mol (eQuilibrator)
3. 3-Ureidoisobutyrate amidohydrolase (rxn15489): H2O + 2 H+ + 3-Ureidoisobutyrate => CO2 + NH3 + D-3-Amino-isobutanoate. EC 3.5.1.6

Classes: Pyrimidine Nucleobase Degradation; Pyrimidine Nucleotide Degradation; Nucleoside and Nucleotide Degradation; Degradation/Utilization/Assimilation